Mir378a (MGI:MGI:3617791)
GO-CAM causal activity model. Organism: Mus musculus.

Annotated activities:
- Mir378a acts causally upstream of or within cellular response to amino acid stimulus (occurs in liver) [PMID 20548288]
- Mir378a acts causally upstream of or within cellular response to tumor necrosis factor [PMID 19188425]
- Mir378a acts causally upstream of or within ossification [PMID 25751060]
- Mir378a acts causally upstream of or within long-term synaptic potentiation [PMID 25858512]
- Mir378a acts causally upstream of or within regulation of viral genome replication [PMID 17613256]